Proposed mode by which low concentrations of BPA suppress the TR transcription
Mechanisms of bisphenol A and its analogs as endocrine disruptors via nuclear receptors and related signaling pathways. Mark Stanojević, et al. Arch Toxicol. 2025 Mar 21;99(6). PMC12185661, F7

A proposed mode by which low concentrations of BPA suppress the TR transcription. I. The direct genomic signaling pathway is the conventional route of GR-mediated signaling. It involves the direct binding of GR to GRE sequences, either alone or in conjunction with TF. II. The non-genomic signaling pathway is initiated by the binding of a ligand to GR located in the plasma membrane, which leads to the activation of several protein kinase cascades. GR glucocorticoid receptor; TF transcription factor; RE response element; GRE glucocorticoid response element; PI3K phosphoinositide 3-kinase; Akt protein kinase B; PKA protein kinase A; PKC protein kinase C; CaMKII calcium/calmodulin-dependent protein kinase II

Possible Homo sapiens genes, matched automatically to the figure's text: PIK3CA, PIK3CB, PIK3CD, PIK3CG, PIK3R3, PIK3R4, PIK3R5, PIK3R6, PIK3R1, PIK3R2, AKT1, AKT2, AKT3, PRRT2, PRKCA, PRKCB, PRKCD, PRKCE, PRKCG, PRKCH, PRKCI, PRKCQ, PRKCZ, PRKD3, PRKAR1A, PRKAR1B, PRKAR2A, PRKAR2B, PRKACA, PRKACB, PRKACG, RHO, RHOD, RHOA, RHOB, RHOC, CAMK2G, TF
